Operon: proB to proA operon
Species: Bacillus subtilis 168
Database: SubtiWiki

Genes in order:
1. proB (BSU_13120): glutamate 5-kinase
2. proA (BSU_13130): glutamate-5-semialdehyde dehydrogenase

Anti-termination: T-box
Unknown: rnpM
Sigma factor: sigA
